APPL2 (Homo sapiens): relations recorded in Comparative Toxicogenomics Database
Pathway Commons computed the links between genes from records about chemicals. Many just mean that two genes share a chemical or a treatment in the cited papers.

APPL2 has its expression controlled by NOG [PMID 27188386].
APPL2 is affected by (-)-epigallocatechin 3-gallate [PMID 22079256]; 2,2',4,4'-Tetrabromodiphenyl ether [PMID 31675489]; 2,4-dibromophenyl 2,4,6-tribromophenyl ether [PMID 31675489]; Arsenic [PMID 32525701]; Bisphenol B [PMID 34186270]; CGP 52608 [PMID 28238834]; Lactic Acid [PMID 30851411]; N(alpha)-methyl-L-tryptophan [PMID 31054353]; aristolochic acid A [PMID 33212167]; benzo[a]pyrene [PMID 19770486, 22316170, 27901495]; cadmium atom [PMID 35301059]; cisplatin [PMID 27392435]; cobalt dichloride [PMID 19320972]; cyclosporin A [PMID 20106945]; dorsomorphin [PMID 27188386]; doxorubicin [PMID 29803840]; geldanamycin [PMID 26705709]; ivermectin [PMID 32959892]; methyl methanesulfonate [PMID 23649840]; perfluorononanoic acid [PMID 32588087]; potassium chromate [PMID 22079256]; quercetin [PMID 21632981]; sodium arsenite [PMID 30528433]; temozolomide [PMID 31758290]; tert-butyl hydroperoxide [PMID 15336504].
APPL2 is affected by thimerosal [PMID 27188386]; trichostatin A [PMID 24935251, 26272509, 27188386]; valproic acid [PMID 23179753]; vorinostat [PMID 27188386].
APPL2 is in a complex with RORA.